Ascorbate and aldarate metabolism in Zea mays
Subsystem of Published model iRS1563, a genome-scale metabolic model of Zea mays. It holds 15 reactions and 19 genes.
The model file names no subsystems; reactions are grouped by the subsystem or pathway that their identifiers have in BiGG, VMH, KEGG or MetaCyc, so a group may be only a fragment of its pathway.

reaction | equation | compartment | EC | gene rule | PMID
L-ascorbate:hydrogen-peroxide oxidoreductase | H2O2 + Ascorbate <-> H2O + 2 H+ + Dehydroascorbate | mitochondrion | - | GRMZM2G042269 | -
GDP-mannose 3,5-epimerase | GDP-mannose <-> GDP-L-galactose | cytoplasm | - | LOC542708 [GRMZM2G104546] or LOC542708 [GRMZM2G104546] | -
rxn07493 | Orthophosphate + GDP-L-galactose -> GDP + H+ + L-Galactose 1-phosphate | cytoplasm | - | GRMZM2G062029 or GRMZM2G062029 or GRMZM2G062029 | -
rxn07489 | H2O + L-Galactose 1-phosphate -> Orthophosphate + L-Galactose | cytoplasm | - | LOC100216664 [GRMZM2G006119] | -
rxn07490 | NAD+ + L-Galactose -> NADH + H+ + L-Galactono-1,4-lactone | cytoplasm | - | LOC100285661 [GRMZM2G014136] or LOC100285661 [GRMZM2G014136] or LOC100382424 [GRMZM2G052389] or LOC100282107 [GRMZM2G002959] or LOC100382424 [GRMZM2G052389] or LOC103652794 [GRMZM2G099666] or LOC100502333 [GRMZM2G001297] | -
L-Galactono-1,4-lactone:ferricytochrome-c oxidoreductase | Ferricytochrome c + L-Galactono-1,4-lactone -> Ascorbate + 3 H+ + Ferrocytochrome c | cytoplasm | - | - | -
L-ascorbate:oxygen oxidoreductase | Oxygen + Ascorbate + 2 H+ -> 2 H2O + Dehydroascorbate | cytoplasm | - | GRMZM2G428518 or LOC100383593 [GRMZM2G163129] | -
NADH:monodehydroascorbate oxidoreductase | NAD+ + Ascorbate <-> NADH + Monodehydroascorbate | cytoplasm | - | GRMZM2G397247 or GRMZM2G397247 | -
rxn07494 | Ascorbate + Ferricytochrome c -> 2 H+ + Ferrocytochrome c + Dehydroascorbate | cytoplasm | - | LOC103634830 [GRMZM2G139600] | -
L-Galactono-1,4-lactone:oxygen 3-oxidoreductase | Oxygen + L-Galactono-1,4-lactone -> H2O2 + Ascorbate + H+ | cytoplasm | - | LOC100284572 [GRMZM2G146437] | -
rxn07495 | H2O + L-Galactono-1,4-lactone <-> H+ + L-Galactonate | cytoplasm | - | LOC103633205 [GRMZM2G022310] | -
myo-Inositol:oxygen oxidoreductase | Oxygen + myo-Inositol -> H2O + H+ + D-Glucuronate | cytoplasm | - | LOC541614 [GRMZM2G108225] or LOC541614 [GRMZM2G108225] | -
D-Glucuronolactone:NAD+ oxidoreductase | 2 H2O + NAD+ + D-Glucuronolactone <-> NADH + 3 H+ + D-Glucarate | cytoplasm | - | LOC100280306 [GRMZM2G046748] | -
rxn07487 | GDP-mannose <-> GDP-L-gulose | cytoplasm | - | LOC541878 [GRMZM2G111510] | -
L-ascorbate 6-phosphate lactonase | H2O + L-Ascorbate 6-phosphate <-> 3-Dehydro-L-gulonate 6-phosphate | cytoplasm | - | LOC100273566 [GRMZM2G024482] | -